MNXR200206: reaction in the MetaNetX namespace

Reaction: 19-Hydroxycucurbitadienol + an oxidized flavin + H2O = cucurbitadienol + a reduced flavin + O2
Not balanced or not checked.
Compounds:
- 19-Hydroxycucurbitadienol (MNXM1556130; keggC:C22433), C30H50O2, charge 0, SMILES CC(C)=CCC[C@@H](C)[C@H]1CC[C@@]2(C)[C@@H]3CC=C4[C@@H](CC[C@H](O)C4(C)C)[C@]3(CO)CC[C@]12C
- an oxidized flavin (MNXM729100; chebi:60531), C12H8N4O2*, charge -1, SMILES [*]N1C2=CC(C)=C(C)C=C2N=C2C(=O)[N-]C(=O)N=C21
- H2O (WATER; mnx:WATER), H2O, charge 0, SMILES [H]O[H]
- cucurbitadienol (MNXM5105; chebi:62456), C30H50O, charge 0, SMILES CC(C)=CCC[C@@H](C)[C@H]1CC[C@@]2(C)[C@@H]3CC=C4[C@@H](CC[C@H](O)C4(C)C)[C@]3(C)CC[C@]12C
- a reduced flavin (MNXM728238; chebi:62787), C12H11N4O2*, charge 0, SMILES [*]N1C2=CC(C)=C(C)C=C2NC2=C1NC(=O)NC2=O
- O2 (MNXM735438; chebi:15379), O2, charge 0, SMILES O=O
EC numbers: 1.14.14

The same reaction in each source database:
- MetaCyc RXN-23682: cucurbitadienol + a reduced [NADPH-hemoprotein reductase] + dioxygen => 19-hydroxycucurbitadienol + an oxidized [NADPH-hemoprotein reductase] + H2O
